An enzyme

Reaction:
* oxaloacetate + H2O = oxalate + acetate

Reactions in KEGG:
* Oxaloacetate + H2O <=> Oxalate + Acetate (R00338)

Substrates:
* oxaloacetate; H2O

Products:
* oxalate; acetate

This enzyme is oxaloacetase.
EC 3.7.1.1
Class: Hydrolases > Acting on carbon-carbon bonds > In ketonic substances
Systematic name: oxaloacetate acetylhydrolase
Also called: oxalacetic hydrolase

History:
* EC 3.7.1.1 created 1961

References:
* Hayaishi O et al. Enzymatic formation of oxalate and acetate from oxaloacetate. J Am Chem Soc 78:5126-5127 (1956)
